1-(9Z-hexadecenoyl)-sn-glycero-3-phosphocholine (cpd25192) in ModelSEED biochemistry

formula C24H48NO7P, charge 0, mass 493.0; SMILES CCCCCC/C=C\CCCCCCCC(=O)OC[C@@H](O)COP(=O)([O-])OCC[N+](C)(C)C; InChIKey LFUDDCMNKWEORN-ZXEGGCGDSA-N

Synonyms: (2R)-3-[(9Z)-hexadec-9-enoyloxy]-2-hydroxypropyl 2-(trimethylammonio)ethyl phosphate; 1-16:1-2-lysophosphatidylcholine; 1-16:1-lysoPC; 1-16:1-lysophosphatidylcholine; 1-Palmitoleoyl-glycero-3-phosphocholine; 1-palmitoleoyl-sn-glycero-3-phosphocholine; 1-palmitoleoyl-GPC; 1-palmitoleoyl-glycerophosphocholine

MetaCyc CPD-8344; ChEBI 73851

Formed in:
- H2O [inside] + ATP [inside] + 1-(9Z-hexadecenoyl)-sn-glycero-3-phosphocholine [inside] => ADP [inside] + Phosphate [inside] + H+ [inside] + 1-(9Z-hexadecenoyl)-sn-glycero-3-phosphocholine [outside] (rxn18281, EC 3.6.3.1)
- 1-Palmitoylglycerophosphocholine + 1,2-di-(9Z-hexadecenoyl)-sn-glycero-3-phosphocholine <=> 1-(9Z-hexadecenoyl)-sn-glycero-3-phosphocholine + 1-hexadecanoyl-2-(9Z-hexadecenoyl)-sn-glycero-3-phosphocholine (rxn51799)
Consumed in:
- 1-(9Z-hexadecenoyl)-sn-glycero-3-phosphocholine + 1'-[1,2-di-(9Z-octadecenoyl)-sn-glycero-3-phospho]-3'-[1-(9Z-octadecenoyl)-2-(9Z-hexadecenoyl)-sn-glycero-3-phospho]-glycerol <=> 1'-[1,2-di-(9Z-octadecenoyl)-sn-glycero-3-phospho]-3'-[1-(9Z-octadecenoyl)-sn-glycero-3-phospho]-glycerol + 1,2-di-(9Z-hexadecenoyl)-sn-glycero-3-phosphocholine (rxn56389)
- 1-(9Z-hexadecenoyl)-sn-glycero-3-phosphocholine + 1'-[1,2-di-(9Z-octadecenoyl)-sn-glycero-3-phospho]-3'-[1-(9Z-octadecenoyl)-2-hexadecanoyl-sn-glycero-3-phospho]-glycerol <=> 1'-[1,2-di-(9Z-octadecenoyl)-sn-glycero-3-phospho]-3'-[1-(9Z-octadecenoyl)-sn-glycero-3-phospho]-glycerol + 1-(9Z-hexadecenoyl)-2-hexadecanoyl-sn-glycero-3-phosphocholine (rxn56404)